Pathway: gluconeogenesis
Organism: Macaca mulatta (Rhesus macaque)

Class: Carbohydrate biosynthesis

Member: Triosephosphate isomerase, gene TPI1, UniProt P15426, EC 5.3.1.1, 4.2.3.3
  dihydroxyacetone phosphate = methylglyoxal + phosphate [RHEA:17937]
  D-glyceraldehyde 3-phosphate <=> dihydroxyacetone phosphate [RHEA:18585]
  Location: Cytoplasm
  Evidence for the pathway: by sequence model
